Organism: Mus musculus
Source: miRTarBase
Content: experimentally tested microRNA to target interactions; genes are those of the organism named

Repressed targets with strong evidence (7):
- Lrp6 (low density lipoprotein receptor-related protein 6): Luciferase reporter assay, Microarray, qRT-PCR, Western blot (site UUGGAGAAUUCUUUAUGUUUACA); PMID 24113179
- Tshb (thyroid stimulating hormone, beta subunit): Luciferase reporter assay (site TCTGGTTAAATGTGTTTACc); PMID 17726050
- Dll4 (delta like canonical Notch ligand 4): Immunohistochemistry, Luciferase reporter assay, qRT-PCR, Western blot; PMID 26786283
- Akap14 (A kinase anchor protein 14): Luciferase reporter assay (site TATGTTTGAGGATGTTTACA); PMID 17726050
- Sap30 (Sin3A associated protein 30): Luciferase reporter assay (site gCCTGGAAAGAATGTTTACt); PMID 17726050
- Mtdh (metadherin): Immunofluorescence, Luciferase reporter assay, qRT-PCR, Western blot (site UACAACAGUUACCUGUUUACAA); Sequencing, Immunofluorescence, Luciferase reporter assay, qRT-PCR, Western blot; PMID 27882943, 19536157
- Ucp2 (uncoupling protein 2 (mitochondrial, proton carrier)): Luciferase reporter assay, qRT-PCR, Western blot (site GUCUUCUUUCUCAUAUGUUUACA); PMID 23515048

Weak evidence from HITS-CLIP, PMID 19536157 (2):
Tnrc6b, Wdr89

Weak evidence from HITS-CLIP, PMID 21258322 (5):
Zfp9 Lpar3 Csf1 Trp53rkb Cd300a

Weak evidence from HITS-CLIP, PMID 23142080 (9):
- Slc16a1 (solute carrier family 16 (monocarboxylic acid transporters), member 1)
- Ptrhd1 (peptidyl-tRNA hydrolase domain containing 1)
- Cdk13 (cyclin dependent kinase 13)
- Ing1 (inhibitor of growth family, member 1)
- Fam227a (family with sequence similarity 227, member A)
- Serpine1 (serine (or cysteine) peptidase inhibitor, clade E, member 1)
- Cep170b (centrosomal protein 170B)
- Tbc1d5 (TBC1 domain family, member 5)
- Camk4 (calcium/calmodulin-dependent protein kinase IV)

Weak evidence from HITS-CLIP, PMID 23597149 (2):
- Il18r1 (interleukin 18 receptor 1)
- Reep4 (receptor accessory protein 4)

Weak evidence from HITS-CLIP, PMID 25083871 (18):
Ice2, Pgr, Strip1, Eno2, Pigh, Rrad, Gskip, Nfatc3, Hoxb3, Dpy19l1, Amer1, Ints12, Mesd, Zfp711, Wdr44, Six4, Zfp446, Tomm70a

microRNA: mmu-miR-30e-5p
